CMP phosphorylation
Source: HumanCyc, through Pathway Commons. Organism: Homo sapiens.
Genes (10): CMPK1, CMPK2, NME1, NME2, NME2P1, NME3, NME4, NME5, NME6, NME7
Small molecules (3): CDP(3-); CTP(4-); cytidine 5'-monophosphate(2-)
Pathway Commons derived these pairs by rule from the database's reactions. Any PMIDs belong to those reactions, and may not test the pair.

Relations between its molecules:
CMPK1 catalyses a step that precedes the step catalysed by NME1, NME2 [PMID 3026468, 7050910, 9924799, 10462544, 11912132]; NME2P1, NME5, NME7 [PMID 11912132]; NME3, NME6 [PMID 10462544, 11912132]; NME4 [PMID 9098850, 9099850, 11912132].
CMPK2 catalyses a step that precedes the step catalysed by NME1, NME2 [PMID 9924799]; NME2P1, NME3, NME5, NME6, NME7; NME4 [PMID 9098850, 9099850].
CDP(3-) is consumed under control of NME1, NME2 [PMID 1851158, 7050910, 9488696, 9924799, 11277919, 12972261 and 1 more]; NME2P1, NME3, NME5, NME6, NME7; NME4 [PMID 9098850, 9099850, 9488696, 10799505, 18635542].
cytidine 5'-monophosphate(2-) is consumed under control of CMPK1 [PMID 10462544, 11912132]; CMPK2.
CDP(3-) is used to produce CTP(4-) [PMID 131802, 193556, 1009117, 1810251, 1851158, 2987258 and 15 more].
cytidine 5'-monophosphate(2-) is used to produce CDP(3-) [PMID 40615, 10215863, 10462544, 11912132, 15630091, 15652174 and 6 more].
CMPK1 controls production of CDP(3-) [PMID 10462544, 11912132].
CMPK2 controls production of CDP(3-).
Each of NME1, NME2 controls production of CTP(4-) [PMID 1851158, 7050910, 9488696, 9924799, 11277919, 12972261 and 1 more].
Each of NME2P1, NME3, NME5, NME6, NME7 controls production of CTP(4-).
NME4 controls production of CTP(4-) [PMID 9098850, 9099850, 9488696, 10799505, 18635542].
Found in complexes with one another: NME1, NME2.